Reaction: O2 + D-Galactose <-> H2O2 + D-Galactono-1,5-lactone (SABIO-RK)

Penicillium amagasakiense: glucose oxidase (EC 1.1.3.4), P81156. Source: Structural and kinetic properties of nonglycosylated recombinant Penicillium amagasakiense glucose oxidase expressed in Escherichia coli (PMID 9546178).
  - O2 + D-Galactose => H2O2 + D-Galactono-1,5-lactone; rate law Michaelis-Menten; recombinant; pH 6, 25 °C; kcat/Km(D-Galactose) 200 M^-1 s^-1, Km(D-Galactose) 0.952 ± 0.009 M, Vmax 0.001217 ± 8.333e-05 mol s^-1 g^-1, kcat 159 s^-1